Regulon: sucA regulon
Organism: Burkholderia vietnamiensis G4
Source: RegPrecise 3
Regulator type: RNA regulatory element
Size: 3 genes in 1 operons
Method: comparative genomics reconstruction; positions are relative to the first gene's start codon
Biological process: Tricarboxylic acid cycle
Regulator family: RF01070
Regulog: sucA - Burkholderia

Regulated operons:
- sucA-sucB-lpdA. Element: CGCAATCCGCTAAAC... at -86 (score 80.8). Genes: sucA (Bcep1808_1474): 2-oxoglutarate dehydrogenase E1 component (EC 1.2.4.2); sucB (Bcep1808_1475): Dihydrolipoamide succinyltransferase component (E2) of 2-oxoglutarate dehydrogenase complex (EC 2.3.1.61); lpdA (Bcep1808_1476): Dihydrolipoamide dehydrogenase of 2-oxoglutarate dehydrogenase (EC 1.8.1.4).
